Competition between double-strand break repair pathways
Collaboration and competition between DNA double-strand break repair pathways. Elizabeth M. Kass, et al. FEBS Lett. ;584(17):3703-3708. PMC3954739, F1

Competition between double-strand break repair pathways. DNA double-strand breaks (DSBs) are repaired by two distinct pathways, homologous recombination (HR) and non-homologous end joining (NHEJ). HR is initiated by 5′ to 3′ end resection, forming a 3′ single-stranded tail onto which Rad51 assembles. The Rad51 nucleoprotein filament allows single-strand DNA invasion into a homologous duplex, typically the sister chromatid, to initiate repair synthesis. The newly synthesized strand is then displaced to anneal to the other DNA end (not shown) to complete the HR reaction. When a DSB and subsequent end resection occurs at sequence repeats (green lines), an alternative pathway, single-strand annealing (SSA), can take place. The complementary single strands at the repeats can anneal, giving rise to a copy number variant, in this case a product with a single copy of the repeat and a deletion of the intervening sequence. NHEJ involves the joining of DNA ends with no or little homology (microhomology). In this pathway, the Ku heterodimer binds to DNA ends, protecting them from end resection. A number of processing factors are subsequently recruited (not shown), which allows a variety of end structures to be joined. Mutational analysis has demonstrated that factors involved in HR and NHEJ likely directly “compete” at steps indicated by the numbers: (1) loss of canonical NHEJ factors (Ku, DNA ligase IV/XRCC4) leads to increased end resection and hence HR and SSA. (2) End resection mutants (e.g., Sae2) have increased NHEJ. (3) Disruption of Rad51 filament formation allows DNA ends to be channeled into SSA.

Possible Homo sapiens genes, matched automatically to the figure's text: CALR, RAD51, ENG
